Acetyl-CoA biosynthesis in Protochlamydia amoebophila (strain UWE25)

Class: Metabolic intermediate biosynthesis

Sub-pathway: acetyl-CoA from acetate
Step 1 of 2: Acetate kinase, gene ackA (pc1362), UniProt Q6MBG3, EC 2.7.2.1
  acetate + ATP = acetyl phosphate + ADP [RHEA:11352]
  Cofactors: Mg(2+), Mn(2+)
  Location: Cytoplasm
  Function: Catalyzes the formation of acetyl phosphate from acetate and ATP. Can also catalyze the reverse reaction.
  Evidence for the pathway: by sequence model
